MTC1 (SGD:S000003659)
GO-CAM causal activity model. Organism: Saccharomyces cerevisiae S288C.

Annotated activities:
- MTC1 has no recorded molecular function [no data found: GO_REF:0000015]
- MTC1 has no recorded biological process [no data found: GO_REF:0000015]
Other statements:
- MTC1 (located in Golgi apparatus) [high throughput direct assay: PMID 14562095]
- MTC1 (located in cytoplasm) [high throughput direct assay: PMID 14562095]
- MTC1 (located in mitochondrion) [direct assay: PMID 31323700]